MNXR203637: reaction in the MetaNetX namespace

Reaction: alpha-L-fucose + a beta-D-Gal-(1->3)-alpha-D-GalNAc-(1->3)-[alpha-L-Fuc-(1->2)]-beta-D-Gal-(1->4)-beta-D-GlcNAc derivative = an alpha-L-Fuc-(1->2)-beta-D-Gal-(1->3)-alpha-D-GalNAc-(1->3)-[alpha-L-Fuc-(1->2)]-beta-D-Gal-(1->4)-beta-D-GlcNAc derivative + H2O
Not balanced or not checked.
Compounds:
- alpha-L-fucose (MNXM1364298; chebi:42548), C6H12O5, charge 0, SMILES C[C@@H]1O[C@@H](O)[C@@H](O)[C@H](O)[C@@H]1O
- a beta-D-Gal-(1->3)-alpha-D-GalNAc-(1->3)-[alpha-L-Fuc-(1->2)]-beta-D-Gal-(1->4)-beta-D-GlcNAc derivative (MNXM1561476; chebi:232504), C34H57N2O25*, charge 0, SMILES [*]O[C@@H]1O[C@H](CO)[C@@H](O[C@@H]2O[C@H](CO)[C@H](O)[C@H](O[C@H]3O[C@H](CO)[C@H](O)[C@H](O[C@@H]4O[C@H](CO)[C@H](O)[C@H](O)[C@H]4O)[C@H]3NC(C)=O)[C@H]2O[C@@H]2O[C@@H](C)[C@@H](O)[C@@H](O)[C@@H]2O)[C@H](O)[C@H]1NC(C)=O
- an alpha-L-Fuc-(1->2)-beta-D-Gal-(1->3)-alpha-D-GalNAc-(1->3)-[alpha-L-Fuc-(1->2)]-beta-D-Gal-(1->4)-beta-D-GlcNAc derivative (MNXM1561475; chebi:232503), C40H67N2O29*, charge 0, SMILES [*]O[C@@H]1O[C@H](CO)[C@@H](O[C@@H]2O[C@H](CO)[C@H](O)[C@H](O[C@H]3O[C@H](CO)[C@H](O)[C@H](O[C@@H]4O[C@H](CO)[C@H](O)[C@H](O)[C@H]4O[C@@H]4O[C@@H](C)[C@@H](O)[C@@H](O)[C@@H]4O)[C@H]3NC(C)=O)[C@H]2O[C@@H]2O[C@@H](C)[C@@H](O)[C@@H](O)[C@@H]2O)[C@H](O)[C@H]1NC(C)=O
- H2O (WATER; mnx:WATER), H2O, charge 0, SMILES [H]O[H]

The same reaction in each source database:
- Rhea 82795: an alpha-L-Fuc-(1->2)-beta-D-Gal-(1->3)-alpha-D-GalNAc-(1->3)-[alpha-L-Fuc-(1->2)]-beta-D-Gal-(1->4)-beta-D-GlcNAc derivative + H2O = a beta-D-Gal-(1->3)-alpha-D-GalNAc-(1->3)-[alpha-L-Fuc-(1->2)]-beta-D-Gal-(1->4)-beta-D-GlcNAc derivative + L-fucose
